# hsa-miR-5586-5p

Organism: Homo sapiens
Source: miRTarBase
Content: experimentally tested microRNA to target interactions; genes are those of the organism named

Weak evidence from HITS-CLIP, PMID 19536157 (6):
DPYSL3, SDHAF2, BRMS1, ABCD2, GMPS, FUT4

Weak evidence from HITS-CLIP, PMID 23313552 (6):
- ACOT9 (acyl-CoA thioesterase 9)
- CCDC198 (coiled-coil domain containing 198)
- HOOK3 (hook microtubule tethering protein 3)
- NFIC (nuclear factor I C)
- PARP15 (poly(ADP-ribose) polymerase family member 15)
- SLC2A1 (solute carrier family 2 member 1)

Weak evidence from HITS-CLIP, PMID 23824327 (16):
NODAL, SLC35B1, TSPYL1, CATSPER4, CDCA2, FAXC, SIN3A, PIGP, FOXP4, SLC1A1, CDIN1, TXNL1, MYLK4, EXOC5, TNRC6B, ARL4C

Weak evidence from HITS-CLIP, PMID 24906430 (1):
GPRC5A

Weak evidence from PAR-CLIP, PMID 20371350 (7):
HMGN2, KLHL28, ARL6IP1, PAWR, ZBTB18, LBR, TRMT5

Weak evidence from PAR-CLIP, PMID 21572407 (2):
- FAM229B (family with sequence similarity 229 member B)
- MKX (mohawk homeobox)

Weak evidence from PAR-CLIP, PMID 22012620 (7):
- GPRIN2 (G protein regulated inducer of neurite outgrowth 2)
- ORC4 (origin recognition complex subunit 4)
- TMEM164 (transmembrane protein 164)
- SLC7A7 (solute carrier family 7 member 7)
- CCDC14 (coiled-coil domain containing 14)
- SLC12A7 (solute carrier family 12 member 7)
- MIER1 (MIER1 transcriptional regulator)

Weak evidence from PAR-CLIP, PMID 22100165 (1):
SHOC2

Weak evidence from PAR-CLIP, PMID 22291592 (2):
PLEKHO1, TAPBP

Weak evidence from PAR-CLIP, PMID 23446348 (4):
HMX2, HES7, C1orf50, TUBG1

Weak evidence from PAR-CLIP, PMID 23592263 (8):
C9orf78, DDI2, FOS, NR3C1, PPM1F, PPP2R5E, ZFYVE27, ZNF8

Weak evidence from PAR-CLIP, PMID 24398324 (1):
LRIG2

Weak evidence from PAR-CLIP, PMID 26701625 (7):
CDR2L DHTKD1 EIF2AK2 HIVEP3 SMC1A SMIM15 TOMM40L

Weak evidence from PAR-CLIP, PMID 27292025 (3):
DAD1 DNAJC22 LSM4
